Pathway: peptidoglycan biosynthesis
Organism: Legionella pneumophila subsp. pneumophila (strain Philadelphia 1 / ATCC 33152 / DSM 7513)

Class: Cell wall biogenesis

Member: D-alanine--D-alanine ligase, gene ddl (lpg2612), UniProt Q5ZSA7, EC 6.3.2.4
  2 D-alanine + ATP = D-alanyl-D-alanine + ADP + phosphate + H(+) [RHEA:11224]
  Cofactors: Mg(2+), Mn(2+)
  Location: Cytoplasm
  Evidence for the pathway: by sequence model
Member: Probable peptidoglycan glycosyltransferase FtsW, gene ftsW (lpg2615), UniProt Q5ZSA4, EC 2.4.99.28
  [GlcNAc-(1->4)-Mur2Ac(oyl-L-Ala-gamma-D-Glu-L-Lys-D-Ala-D-Ala)](n)-di-trans,octa-cis-undecaprenyl diphosphate + beta-D-GlcNAc-(1->4)-Mur2Ac(oyl-L-Ala-gamma-D-Glu-L-Lys-D-Ala-D-Ala)-di-trans,octa-cis-undecaprenyl diphosphate = [GlcNAc-(1->4)-Mur2Ac(oyl-L-Ala-gamma-D-Glu-L-Lys-D-Ala-D-Ala)](n+1)-di-trans,octa-cis-undecaprenyl diphosphate + di-trans,octa-cis-undecaprenyl diphosphate + H(+) [RHEA:23708]
  Location: Cell inner membrane; Multi-pass membrane protein
  Function: Peptidoglycan polymerase that is essential for cell division.
  Evidence for the pathway: by sequence model
Member: Phospho-N-acetylmuramoyl-pentapeptide-transferase, gene mraY (lpg2617), UniProt Q5ZSA2, EC 2.7.8.13
  UDP-N-acetyl-alpha-D-muramoyl-L-alanyl-gamma-D-glutamyl-meso-2,6-diaminopimeloyl-D-alanyl-D-alanine + di-trans,octa-cis-undecaprenyl phosphate = di-trans,octa-cis-undecaprenyl diphospho-N-acetyl-alpha-D-muramoyl-L-alanyl-D-glutamyl-meso-2,6-diaminopimeloyl-D-alanyl-D-alanine + UMP [RHEA:28386]
  Cofactors: Mg(2+)
  Location: Cell inner membrane; Multi-pass membrane protein
  Evidence for the pathway: by sequence model
Member: UDP-N-acetylglucosamine 1-carboxyvinyltransferase, gene murA (lpg0847), UniProt Q5ZX85, EC 2.5.1.7
  phosphoenolpyruvate + UDP-N-acetyl-alpha-D-glucosamine = UDP-N-acetyl-3-O-(1-carboxyvinyl)-alpha-D-glucosamine + phosphate [RHEA:18681]
  Location: Cytoplasm
  Function: Cell wall formation. Adds enolpyruvyl to UDP-N-acetylglucosamine.
  Evidence for the pathway: by sequence model
Member: UDP-N-acetylenolpyruvoylglucosamine reductase, gene murB (lpg2613), UniProt Q5ZSA6, EC 1.3.1.98
  UDP-N-acetyl-alpha-D-muramate + NADP(+) = UDP-N-acetyl-3-O-(1-carboxyvinyl)-alpha-D-glucosamine + NADPH + H(+) [RHEA:12248]
  Cofactors: FAD
  Location: Cytoplasm
  Function: Cell wall formation.
  Evidence for the pathway: by sequence model
Member: UDP-N-acetylmuramate--L-alanine ligase, gene murC (lpg2614), UniProt Q5ZSA5, EC 6.3.2.8
  UDP-N-acetyl-alpha-D-muramate + L-alanine + ATP = UDP-N-acetyl-alpha-D-muramoyl-L-alanine + ADP + phosphate + H(+) [RHEA:23372]
  Location: Cytoplasm
  Function: Cell wall formation.
  Evidence for the pathway: by sequence model
Member: UDP-N-acetylmuramoylalanine--D-glutamate ligase, gene murD (lpg2616), UniProt Q5ZSA3, EC 6.3.2.9
  UDP-N-acetyl-alpha-D-muramoyl-L-alanine + D-glutamate + ATP = UDP-N-acetyl-alpha-D-muramoyl-L-alanyl-D-glutamate + ADP + phosphate + H(+) [RHEA:16429]
  Location: Cytoplasm
  Function: Cell wall formation. Catalyzes the addition of glutamate to the nucleotide precursor UDP-N-acetylmuramoyl-L-alanine (UMA).
  Evidence for the pathway: by sequence model
Member: UDP-N-acetylglucosamine--N-acetylmuramyl-(pentapeptide) pyrophosphoryl-undecaprenol N-acetylglucosamine transferase, gene murG (lpg0808), UniProt Q5ZXC4, EC 2.4.1.227
  di-trans,octa-cis-undecaprenyl diphospho-N-acetyl-alpha-D-muramoyl-L-alanyl-D-glutamyl-meso-2,6-diaminopimeloyl-D-alanyl-D-alanine + UDP-N-acetyl-alpha-D-glucosamine = di-trans,octa-cis-undecaprenyl diphospho-[N-acetyl-alpha-D-glucosaminyl-(1->4)]-N-acetyl-alpha-D-muramoyl-L-alanyl-D-glutamyl-meso-2,6-diaminopimeloyl-D-alanyl-D-alanine + UDP + H(+) [RHEA:31227]
  Location: Cell inner membrane; Peripheral membrane protein; Cytoplasmic side
  Function: Cell wall formation. Catalyzes the transfer of a GlcNAc subunit on undecaprenyl-pyrophosphoryl-MurNAc-pentapeptide (lipid intermediate I) to form undecaprenyl-pyrophosphoryl-MurNAc-(pentapeptide)GlcNAc (lipid intermediate II).
  Evidence for the pathway: by sequence model
